Organism: Homo sapiens

Regulation collected from pathway and interaction resources:
1. Signalling regulators without a cited paper, each activates [this gene product]: PPARG, RXRA, RXRB, RXRG [Wang]
2. HNF4A (Hepatocyte nuclear factor 4-alpha) induces transcription of [this gene product] [ExTRI, GEREDB, NTNU.Curated, PAZAR, SIGNOR, DoRothEA confidence D; PMID 14612449, 14654354, 15134337, 18805788, 19740748]
3. FOXO1 (Forkhead box protein O1) represses transcription of [this gene product] [ExTRI, NTNU.Curated, SIGNOR; PMID 17317782, 18805788, 19740748]
4. HIF1A (Hypoxia-inducible factor 1-alpha) induces transcription of [this gene product] [ExTRI, NTNU.Curated; PMID 14612449, 15134337]
5. PPARG (Peroxisome proliferator-activated receptor gamma) induces transcription of [this gene product] [ExTRI, KEGG, NTNU.Curated, TRRUST, DoRothEA confidence A; PMID 11872666, 14749268]
6. AR (Androgen receptor) regulates transcription of [this gene product] [HTRIdb; PMID 20610535]
7. ESRRA (Steroid hormone receptor ERR1) represses transcription of [this gene product] [ExTRI, NTNU.Curated; PMID 16267049]
8. FOXP3 (Forkhead box protein P3) regulates transcription of [this gene product] [HTRIdb; PMID 20554955]
9. NEUROD1 (Neurogenic differentiation factor 1) induces transcription of [this gene product] [ExTRI, KEGG; PMID 12540614]
10. PPARA (Peroxisome proliferator-activated receptor alpha) induces transcription of [this gene product] [ExTRI, NTNU.Curated; PMID 15232616]
11. RXRA (Retinoic acid receptor RXR-alpha) induces transcription of [this gene product] [ExTRI, NTNU.Curated; PMID 11872666]
12. SREBF1 (Sterol regulatory element-binding protein 1) induces transcription of [this gene product] [ExTRI, NTNU.Curated; PMID 16380121]
13. USF2 (Upstream stimulatory factor 2) induces transcription of [this gene product] [ExTRI, NTNU.Curated; PMID 15134337]
14. Transcription factors without a cited paper, each regulates transcription of [this gene product]: STAT1 [KEGG, PAZAR, DoRothEA confidence D]
15. Binding partners, no direction known: NKX2-2 [KEGG]; NR4A1 [InnateDB, Lit-BM-17; PMID 21988832]; PAX6 [KEGG]

Intercellular roles and location: intracellular, transmembrane

Target: GK
Identifier: P32189
Protein name: Glycerol kinase